Reaction: H2O + S-Formylglutathione <-> Formate + Reduced glutathione (SABIO-RK)

Escherichia coli: S-formylglutathione hydrolase (EC 3.1.2.12), yeiG (P33018). Source: Molecular basis of formaldehyde detoxification. Characterization of two S-formylglutathione hydrolases from Escherichia coli, FrmB and YeiG (PMID 16567800).
  H2O + S-Formylglutathione => Reduced glutathione + Formate; rate law Michaelis-Menten; recombinant; pH 8, 37 °C; concentration(unknown compound) 0.002 to 0.01 mg/ml, Vmax 0.00021 ± 2.167e-05 mol s^-1 g^-1, kcat/Km(S-Formylglutathione) 1.51e+05 M^-1 s^-1, Hill coefficient(S-Formylglutathione) 2.2 ± 0.44, kcat 6.51 ± 0.67 s^-1, Km(S-Formylglutathione) 0.00043 ± 5e-05 M, concentration(S-Formylglutathione) 5e-06 to 0.0015 M
Escherichia coli: S-formylglutathione hydrolase (EC 3.1.2.12), frmB (P51025). Source: Molecular basis of formaldehyde detoxification. Characterization of two S-formylglutathione hydrolases from Escherichia coli, FrmB and YeiG (PMID 16567800).
  S-Formylglutathione + H2O => Reduced glutathione + Formate; rate law Michaelis-Menten; recombinant; pH 8, 37 °C; concentration(S-Formylglutathione) 5e-06 to 0.0015 M, Vmax 0.0009167 ± 6.667e-05 mol s^-1 g^-1, kcat 28.5 ± 2.07 s^-1, kcat/Km(S-Formylglutathione) 6.9e+04 M^-1 s^-1, Hill coefficient(S-Formylglutathione) 2.2 ± 0.44, Km(S-Formylglutathione) 0.00041 ± 3e-05 M, concentration(unknown compound) 0.002 to 0.01 mg/ml
Rattus norvegicus: hydroxyacylglutathione hydrolase (EC 3.1.2.6), Hagh (O35952). Source: Demonstration of glyoxalase II in rat liver mitochondria. Partial purification and occurrence in multiple forms (PMID 3382669).
  S-Formylglutathione + H2O => Reduced glutathione + Formate; tissue liver; rate law Michaelis-Menten; pH 7.2, 20 °C; concentration(S-Formylglutathione) 5e-05 to 0.0004 M, Km(S-Formylglutathione) 0.000242 M, Vmax 0.001122 ± 0.000275 mol s^-1 g^-1
  H2O + S-Formylglutathione => Reduced glutathione + Formate; tissue liver; rate law Michaelis-Menten; pH 7.2, 20 °C; Vmax 0.00645 ± 0.001671 mol s^-1 g^-1, Km(S-Formylglutathione) 0.00022 M, concentration(S-Formylglutathione) 5e-05 to 0.0004 M
  H2O + S-Formylglutathione => Formate + Reduced glutathione; tissue liver; rate law Michaelis-Menten; pH 7.2, 20 °C; Km(S-Formylglutathione) 0.000213 M, Vmax 0.004262 ± 0.000324 mol s^-1 g^-1, concentration(S-Formylglutathione) 5e-05 to 0.0004 M